One subsystem of Chang2011_MetabolicNetworkReconstruction_ChlamydomonasReinhardtii (BioModels MODEL1106200000), a genome-scale metabolic model of Chlamydomonas reinhardtii: 1 reaction.

reaction | equation | compartment | EC | gene rule | PMID
Non-growth associated ATP maintenance | ATP + H2O => ADP + H+ + Phosphate | cytosol | - | - | -

Subsystem: ATP maintenance